MNXR192977: laccase

Reaction: 2 4-(4-hydroxy-3-methoxyphenyl)-2-methoxyphenol (MNXM1132268) + 2 H2O (WATER) = 4 guaiacol (MNXM731226) + O2 (MNXM735438)
Mass and charge balanced.
Compounds:
- 4-(4-hydroxy-3-methoxyphenyl)-2-methoxyphenol (MNXM1132268; metacycM:CPD-22857), C14H14O4, charge 0, SMILES COC1=CC(C2=CC(OC)=C(O)C=C2)=CC=C1O
- H2O (WATER; mnx:WATER), H2O, charge 0, SMILES [H]O[H]
- guaiacol (MNXM731226; chebi:28591), C7H8O2, charge 0, SMILES COC1=CC=CC=C1O
- O2 (MNXM735438; chebi:15379), O2, charge 0, SMILES O=O
EC numbers: 1.10.3.2 (laccase)

The same reaction in each source database:
- MetaCyc RXN-21231: 4 guaiacol + dioxygen => 2 4-(4-hydroxy-3-methoxyphenyl)-2-methoxyphenol + 2 H2O
